ATP synthase subunit f, mitochondrial (ATP17, YDR377W, UniProt Q06405)

Organism: Saccharomyces cerevisiae S288C
Location: Mitochondrion. Mitochondrion inner membrane
General function: Involved in identical protein binding
Specific function: Mitochondrial membrane ATP synthase (F(1)F(0) ATP synthase or Complex V) produces ATP from ADP in the presence of a proton gradient across the membrane which is generated by electron transport complexes of the respiratory chain. F-type ATPases consist of two structural domains, F(1) - containing the extramembraneous catalytic core and F(0) - containing the membrane proton channel, linked together by a central stalk and a peripheral stalk. During catalysis, ATP synthesis in the catalytic domain of F(1) is coupled via a rotary mechanism of the central stalk subunits to proton translocation. Part of the complex F(0) domain. Minor subunit located with subunit a in the membrane